Curated chemical-gene interactions, Comparative Toxicogenomics Database
Organism: Mus musculus

The compound results in decreased expression of mRNA:
- Eef1a1, Tuba1a (PMID 27015953)

Compound: abiraterone (MeSH C089740)
